A KEGG ortholog group

[Diseases]
Syndromic craniosynostoses (H00458)
Carpenter syndrome (H01888)

[Functional classification]
KEGG Orthology (KO) > Brite Hierarchies > Protein families: genetic information processing > Membrane trafficking
KEGG Orthology (KO) > Brite Hierarchies > Protein families: signaling and cellular processes > GTP-binding proteins
Membrane trafficking > Protein recycling > Rab GTPases and associated proteins > Rab GTPases
GTP-binding proteins > Small (monomeric) G-proteins > Rab Family > this ortholog

This ortholog is Ras-related protein Rab-23.
KEGG ortholog K06234
Symbol: RAB23

[Genes in model organisms]
Homo sapiens (human): RAB23
Mus musculus (house mouse): Rab23
Drosophila melanogaster (fruit fly): Rab23
Rattus norvegicus (rat): Rab23
Danio rerio (zebrafish): rab23

[References]
Nozawa T et al. The small GTPases Rab9A and Rab23 function at distinct steps in autophagy during Group A Streptococcus infection. Cell Microbiol 14:1149-65 (2012) doi:10.1111/j.1462-5822.2012.01792.x
